Diagram of the kynurenine pathway
Rapid quantitative profiling of kynurenine metabolites in human plasma using LC-MS/MS. Lian Zhu, et al. Sci Rep. 2026;16(NA). PMC13219699, F1

A diagram of the kynurenine pathway. TPH1 or 2, tryptophan hydroxylase 1 or 2; AADC, aromatic acid decarboxylase; IDO, indoleamine-2,3-dioxygenase; TDO, tryptophan-2,3-dioxygenase; KATs, kynurenine aminotransferases; 3-HAO, 3-hydroxyanthranilate-3,4-dioxygenase; ACMSD, aminocarboxymuconate-semialdehyde decarboxylase

Candidate Homo sapiens genes, from OCR of the figure and alias matching: TPH1, TPH2, KMO, ACMSD
